MNXR155985: reaction in the MetaNetX namespace

Reaction: N,N-Diacetylchitobiosyl diphosphodolichol PP-Dol12(-a1)GlcNAc(4-b1)GlcNAc + Protein asparagine = Dolichol(12subunits)diphosphate + (alpha-D-Glucosyl)3-(alpha-D-mannosyl)8-beta-D-mannosyl-diacetylchitobiosyl-L-asparagine (protein)
Not balanced or not checked.

The same reaction in each source database:
- BiGG DOLASNT12: H+ + (alpha-D-Glucosyl)3-(alpha-D-mannosyl)8-beta-D-mannosyl-diacetylchitobiosyl-L-asparagine (protein) + Dolichol(12subunits)diphosphate = Asn  X  Ser FSLASH Thr l + N,N-Diacetylchitobiosyl diphosphodolichol PP-Dol12(-a1)GlcNAc(4-b1)GlcNAc
